Ube2i: innate immunity interactions
Curated in InnateDB. Organism: Mus musculus.

Complex of 3 interactors (physical association). anti bait coimmunoprecipitation, macrophage, peritoneal macrophage, PMID 26348439
Nfkbia physically interacts with Ube2i (physical interaction). gst pull down, PMID 9223278
PELI1 interacts with Ube2i (physical association). two hybrid, PMID 21120624
Ube2i interacts with Smap2 (physical association). two hybrid, PMID 18413247
Ube2i physically interacts with Pias3 (physical interaction). anti tag coimmunoprecipitation, PMID 12387893
Ube2i physically interacts with Rel (physical interaction). two hybrid, PMID 9223278